Drug group: Benzydamine
KEGG drug group DG00014

Class:
Anti-inflammatory
DG01504  Nonsteroidal anti-inflammatory drug (NSAID)

Members:
D07516  Benzydamine (INN)
D01410  Benzydamine hydrochloride (JAN/USAN)
D07517  Benzydamine salicylate

Comment:
ATC code: A01AD02 G02CC03 M01AX07 M02AA05 R02AX03
